Relations of Homo sapiens ZNF816 in Comparative Toxicogenomics Database, through Pathway Commons

ZNF816 is affected by N,N,N',N'-tetrakis(2-pyridylmethyl)ethylenediamine [PMID 12756304]; Resveratrol [PMID 23557933]; acrylamide [PMID 32763439]; aflatoxin B1 [PMID 27153756]; aflatoxin M1 [PMID 30928695]; aldehyde [PMID 25014914]; atrazine [PMID 22378314]; benzo[a]pyrene [PMID 27901495]; butanal [PMID 26079696]; cadmium atom [PMID 24376830]; cyclosporin A [PMID 25562108]; dicrotophos [PMID 28302478]; pentanal [PMID 26079696]; propanal [PMID 26079696]; sodium arsenite [PMID 34032870]; temozolomide [PMID 31758290]; zinc sulfate [PMID 12756304].